IMP4 (Homo sapiens): relations recorded in Comparative Toxicogenomics Database
Gene-to-gene relations here were derived automatically, often by joining two papers through a shared chemical. They need not mean that one gene acts on the other.

IMP4 has its expression controlled by NOG [PMID 27188386].
IMP4 is affected by 17beta-estradiol [PMID 31614463]; 2-palmitoylglycerol [PMID 37199045]; N(alpha)-methyl-L-tryptophan [PMID 31054353]; T-2 toxin [PMID 34581912]; all-trans-retinoic acid [PMID 23724009]; bisphenol A [PMID 21786754, 30903817]; cisplatin [PMID 27392435]; coumestrol [PMID 19167446]; cyclosporin A [PMID 25562108]; dorsomorphin [PMID 27188386]; ethyl methanesulfonate [PMID 23649840]; formaldehyde [PMID 23649840]; methyl methanesulfonate [PMID 23649840]; ribonucleotide; silicon dioxide [PMID 25895662]; sunitinib [PMID 31533062]; valproic acid [PMID 23179753, 24935251, 26272509, 27188386, 28001369].